nitidine
Homo sapiens, Comparative Toxicogenomics Database, MeSH C013615

Nitidine results in decreased expression of protein:
- TOP1, TOP2A (PMID 30132517)
- BCL2 (PMID 36175965)

Nitidine results in increased cleavage of protein:
- CASP3, GSDME (PMID 36175965)

Nitidine results in decreased expression of mRNA:
- TOP1, TOP2A (PMID 30132517)

Nitidine results in decreased phosphorylation of protein:
- AKT1 (PMID 36175965)

Nitidine results in increased expression of protein:
- BAX (PMID 36175965)

Interactions in context:
- CASP3 protein affects the reaction [nitidine results in increased cleavage of GSDME protein] (PMID 36175965)

Effects on cell and tissue processes:
- nitidine results in decreased cell growth, in A549 Cells (PMID 36175965)
- nitidine results in decreased cell growth, in Lung, Cell Line, Tumor (PMID 36175965)
- nitidine results in decreased cell population proliferation, in A549 Cells (PMID 36175965)
- nitidine results in decreased cell population proliferation, in Lung, Cell Line, Tumor (PMID 36175965)
- benzyloxycarbonylvalyl-alanyl-aspartyl fluoromethyl ketone inhibits the reaction [nitidine results in decreased cellular metabolic process], in A549 Cells (PMID 36175965)
- benzyloxycarbonylvalyl-alanyl-aspartyl fluoromethyl ketone inhibits the reaction [nitidine results in decreased cellular metabolic process], in Lung, Cell Line, Tumor (PMID 36175965)
- Disulfiram inhibits the reaction [nitidine results in decreased cellular metabolic process], in A549 Cells (PMID 36175965)
- Disulfiram inhibits the reaction [nitidine results in decreased cellular metabolic process], in Lung, Cell Line, Tumor (PMID 36175965)
- nitidine results in decreased cellular metabolic process, in Lung, Cell Line, Tumor (PMID 36175965)
- nitidine results in decreased cellular metabolic process, in A549 Cells (PMID 36175965)
- nitidine results in increased pyroptosis, in Lung, Cell Line, Tumor (PMID 36175965)
- nitidine results in increased pyroptosis, in A549 Cells (PMID 36175965)
